Regulon: LeuO regulon
Species: Salmonella typhimurium LT2
Database: RegPrecise 3
Effector: Guanosine 3',5'-bis(diphosphate)
Regulator family: LysR
Regulator locus tag: STM0115
Regulog: LeuO - Enterobacteriales
Regulator type: Transcription factor
Regulation mode: activator
Size: 9 genes in 2 operons
Method: comparative genomics reconstruction; positions are relative to the first gene's start codon

Regulated operons:
- cas3-casA-casB-casC-casD-casE-ygbT-ygbF. Sites: ATTTATAATAATTAT at -165 (score 4.2); ATTCGTGGGGTAAAT at -152 (score 4). Genes: cas3 (STM2944): CRISPR-associated helicase; casA (STM2943): CRISPR-associated protein CasA; casB (STM2942): CRISPR-associated protein CasB; casC (STM2941): CRISPR-associated protein CasC; casD (STM2940): CRISPR-associated protein CasD; casE (STM2939): CRISPR-associated protein CasE; ygbT (STM2938): CRISPR-associated protein; ygbF (STM2937): CRISPR-associated protein.
- leuO. Sites: ATTCACTTGGTGTAT at -263 (score 3.9); ATTCGCCATAGTTAT at -240 (score 4.4). Genes: leuO (STM0115): Dual transcriptional regulator LeuO, LysR family.
